Fatty acid metabolism in Caenorhabditis elegans
Subsystem of Yilmaz2016 - Genome scale metabolic model - Caenorhabditis elegans (iCEL1273) (BioModels MODEL1604210000), a genome-scale metabolic model of Caenorhabditis elegans. It holds 35 reactions and 36 genes.

1. Acetyl-CoA:acetyl-CoA C-acetyltransferase (RM00238)
   2 Acetyl-CoA ⇌ CoA + Acetoacetyl-CoA  (mitochondria)
   Genes: T02G5.4 or T02G5.7 or kat-1

2. (S)-3-Hydroxybutanoyl-CoA:NAD+ oxidoreductase (RM01975)
   Acetoacetyl-CoA + H+ + NADH ⇌ (S)-3-Hydroxybutanoyl-CoA + NAD+  (mitochondria)
   Genes: B0272.3 or F54C8.1 or ech-8

3. (S)-3-Hydroxybutanoyl-CoA hydro-lyase (RM03026)
   (S)-3-Hydroxybutanoyl-CoA ⇌ Crotonoyl-CoA + H2O  (mitochondria)
   Genes: (ech-6 or ech-7) or (ech-1.2 [T08B2.7] or ech-1.1 [ech-1]) or ech-3

4. Butanoyl-CoA:oxygen 2-oxidoreductase (RM01175)
   Butanoyl-CoA + Electron transfer flavoprotein oxidized ⇌ Crotonoyl-CoA + Electron transfer flavoprotein reduced  (mitochondria)
   Genes: (acdh-7 or acdh-8 or acdh-10) or (acdh-1 or acdh-2)

5. Palmitoyl-CoA:oxygen 2-oxidoreductase (RM01282)
   Electron transfer flavoprotein oxidized + Palmitoyl-CoA (n-C16:0CoA) ⇌ Electron transfer flavoprotein reduced + trans-Hexadec-2-enoyl-CoA  (mitochondria)
   Genes: (acdh-7 or acdh-8 or acdh-10) or acdh-12

6. Tetradecanoyl-CoA:(acceptor) 2,3-oxidoreductase (RM03990)
   Electron transfer flavoprotein oxidized + Tetradecanoyl-CoA (n-C14:0CoA) ⇌ Electron transfer flavoprotein reduced + trans-Tetradec-2-enoyl-CoA  (mitochondria)
   Genes: (acdh-7 or acdh-8 or acdh-10) or acdh-12

7. Lauroyl-CoA:(acceptor) 2,3-oxidoreductase (RM03857)
   Dodecanoyl-CoA (n-C12:0CoA) + Electron transfer flavoprotein oxidized ⇌ trans-Dodec-2-enoyl-CoA + Electron transfer flavoprotein reduced  (mitochondria)
   Genes: acdh-7 or acdh-8 or acdh-10

8. Decanoyl-CoA:(acceptor) 2,3-oxidoreductase (RM04754)
   Decanoyl-CoA (n-C10:0CoA) + Electron transfer flavoprotein oxidized ⇌ trans-Dec-2-enoyl-CoA + Electron transfer flavoprotein reduced  (mitochondria)
   Genes: acdh-7 or acdh-8 or acdh-10

9. Octanoyl-CoA:oxygen 2-oxidoreductase (RM03777)
   Electron transfer flavoprotein oxidized + Octanoyl-CoA (n-C8:0CoA) ⇌ Electron transfer flavoprotein reduced + trans-Oct-2-enoyl-CoA  (mitochondria)
   Genes: (acdh-7 or acdh-8 or acdh-10) or (acdh-1 or acdh-2)

10. Hexanoyl-CoA:(acceptor) 2,3-oxidoreductase (RM04751)
   Electron transfer flavoprotein oxidized + Hexanoyl-CoA (n-C6:0CoA) ⇌ Electron transfer flavoprotein reduced + trans-Hex-2-enoyl-CoA  (mitochondria)
   Genes: (acdh-7 or acdh-8 or acdh-10) or (acdh-1 or acdh-2)

11. Glutaryl-CoA:(acceptor) 2,3-oxidoreductase (decarboxylating) (RM02488)
   Electron transfer flavoprotein oxidized + Glutaryl-CoA + H+ → Crotonoyl-CoA + CO2 + Electron transfer flavoprotein reduced  (mitochondria)
   Genes: F54D5.7

12. Palmitoyl-CoA:L-carnitine O-palmitoyltransferase II (RM01923)
   CoA + L-Palmitoylcarnitine → L-Carnitine + Palmitoyl-CoA (n-C16:0CoA)  (mitochondria)
   Genes: cpt-2

13. fatty-acid--CoA ligase (dodecanoate) (RCC0055)
   ATP + CoA + Dodecanoate (n-C12:0) → AMP + Dodecanoyl-CoA (n-C12:0CoA) + Diphosphate  (cytosol)
   Genes: acs-23 [R09E10.4] or acs-2 or acs-3 or acs-4 or acs-5 or acs-13 or acs-15 or acs-17 or acs-18

14. fatty-acid--CoA ligase (tetradecanoate) (RCC0056)
   ATP + CoA + tetradecanoate (n-C14:0) → AMP + Diphosphate + Tetradecanoyl-CoA (n-C14:0CoA)  (cytosol)
   Genes: acs-23 [R09E10.4] or acs-2 or acs-3 or acs-4 or acs-5 or acs-13 or acs-15 or acs-17 or acs-18

15. long-chain-aldehyde dehydrogenase (RC01704)
   Hexadecanal + NAD+ + H2O ⇌ Hexadecanoate (n-C16:0) + NADH + 2 H+  (cytosol)
   Genes: alh-4

16. Palmitate:CoA ligase (AMP-forming) (RC01280)
   ATP + CoA + Hexadecanoate (n-C16:0) → AMP + Palmitoyl-CoA (n-C16:0CoA) + Diphosphate  (cytosol)
   Genes: acs-23 [R09E10.4] or acs-2 or acs-3 or acs-4 or acs-5 or acs-13 or acs-15 or acs-17 or acs-18

17. Palmitoyl-CoA:L-carnitine O-palmitoyltransferase I (RC01923)
   L-Carnitine + Palmitoyl-CoA (n-C16:0CoA) → CoA + L-Palmitoylcarnitine  (cytosol)
   Genes: cpt-1 or cpt-3 or cpt-4 or cpt-5 or cpt-6

18. fatty-acid--CoA ligase (fa15p0iso) (RCC0101)
   ATP + CoA + Fatty acid (C15:iso) → AMP + Diphosphate + Fatty acyl (C15:iso) coa  (cytosol)
   Genes: acs-23 [R09E10.4] or acs-2 or acs-3 or acs-4 or acs-5 or acs-13 or acs-15 or acs-17 or acs-18

19. fatty-acid--CoA ligase (fa17p0iso) (RCC0102)
   ATP + CoA + Fatty acid (C17:iso) → AMP + Diphosphate + Fatty acyl (C17:iso) coa  (cytosol)
   Genes: acs-23 [R09E10.4] or acs-2 or acs-3 or acs-4 or acs-5 or acs-13 or acs-15 or acs-17 or acs-18

20. long-chain-alcohol:NAD+ oxidoreductase (RC01998)
   hydroxy alkyl chain + H2O + 2 NAD+ ⇌ R total 7 + 2 NADH + 3 H+  (cytosol)
   Genes: unknown gene

21. fatty-acid--CoA ligase (Rtotal6) (RCC0127)
   ATP + CoA + R total 6 → AMP + Diphosphate + R total 6 Coenzyme A  (cytosol)
   Genes: acs-23 [R09E10.4] or acs-2 or acs-3 or acs-4 or acs-5 or acs-13 or acs-15 or acs-17 or acs-18

22. fatty-acid--CoA ligase (Rtotal) (RCC0128)
   ATP + CoA + R total → AMP + Diphosphate + R total Coenzyme A  (cytosol)
   Genes: acs-23 [R09E10.4] or acs-2 or acs-3 or acs-4 or acs-5 or acs-13 or acs-15 or acs-17 or acs-18

23. fatty-acid--CoA ligase (Rtotal) (RCC0129)
   ATP + CoA + R total 3 position → AMP + Diphosphate + R total 3 Coenzyme A  (cytosol)
   Genes: acs-23 [R09E10.4] or acs-2 or acs-3 or acs-4 or acs-5 or acs-13 or acs-15 or acs-17 or acs-18

24. Acetyl-CoA:acetyl-CoA C-acetyltransferase (RC00238)
   2 Acetyl-CoA ⇌ CoA + Acetoacetyl-CoA  (cytosol)
   Genes: T02G5.4 or T02G5.7

25. (S)-3-Hydroxybutanoyl-CoA:NAD+ oxidoreductase (RC01975)
   Acetoacetyl-CoA + H+ + NADH ⇌ (S)-3-Hydroxybutanoyl-CoA + NAD+  (cytosol)
   Genes: F54C8.1 or ech-8 or ech-9 or hacd-1

26. fatty-acid--CoA ligase (vacc) (RCC0130)
   ATP + CoA + Vaccenic acid → AMP + Diphosphate + Vaccenyl coenzyme A  (cytosol)
   Genes: acs-23 [R09E10.4] or acs-2 or acs-3 or acs-4 or acs-5 or acs-13 or acs-15 or acs-17 or acs-18

27. fatty-acid--CoA ligase (fa16p1n7) (RCC0147)
   ATP + CoA + Palmitoleic acid → AMP + Diphosphate + Palmitoleyl-coA  (cytosol)
   Genes: acs-23 [R09E10.4] or acs-2 or acs-3 or acs-4 or acs-5 or acs-13 or acs-15 or acs-17 or acs-18

28. fatty-acid--CoA ligase (fa17c9) (RCC0148)
   ATP + CoA + cis-9,10-methylenehexadecanoic acid → AMP + Diphosphate + cis-9,10-methylenehexadecanoyl coa  (cytosol)
   Genes: acs-23 [R09E10.4] or acs-2 or acs-3 or acs-4 or acs-5 or acs-13 or acs-15 or acs-17 or acs-18

29. fatty-acid--CoA ligase (fa19c11) (RCC0149)
   ATP + CoA + cis-11,12-methyleneoctadecanoic acid → AMP + Diphosphate + cis-11,12-methyleneoctadecanoyl coa  (cytosol)
   Genes: acs-23 [R09E10.4] or acs-2 or acs-3 or acs-4 or acs-5 or acs-13 or acs-15 or acs-17 or acs-18

30. fatty-acid--CoA ligase (Rtotal2) (RCC0150)
   ATP + CoA + R total 2 position → AMP + Diphosphate + R total 2 coenzyme A  (cytosol)
   Genes: acs-23 [R09E10.4] or acs-2 or acs-3 or acs-4 or acs-5 or acs-13 or acs-15 or acs-17 or acs-18

31. fatty-acid--CoA ligase (Rtotal4) (RCC0151)
   ATP + CoA + R total 4 position → AMP + Diphosphate + R total 4 coenzyme A  (cytosol)
   Genes: acs-23 [R09E10.4] or acs-2 or acs-3 or acs-4 or acs-5 or acs-13 or acs-15 or acs-17 or acs-18

32. fatty-acid--CoA ligase (Rtotal5) (RCC0152)
   ATP + CoA + R total 5 position → AMP + Diphosphate + R total 5 coenzyme A  (cytosol)
   Genes: acs-23 [R09E10.4] or acs-2 or acs-3 or acs-4 or acs-5 or acs-13 or acs-15 or acs-17 or acs-18

Boundary reactions, cytosol, leaves the system: Palmitoleic acid; cis-9,10-methylenehexadecanoic acid; cis-11,12-methyleneoctadecanoic acid.

Genes: T02G5.4, T02G5.7, kat-1, ech-6, ech-7, ech-1.2, ech-1.1, ech-3, B0272.3, F54C8.1, ech-8, acs-23, acs-2, acs-3, acs-4, acs-5, acs-13, acs-15, acs-17, acs-18, acdh-7, acdh-8, acdh-10, acdh-12, acdh-1, acdh-2, F54D5.7, cpt-2, cpt-1, cpt-3, cpt-4, cpt-5, cpt-6, alh-4, ech-9, hacd-1